EHMT1 (euchromatic histone-lysine N-methyltransferase 1)
Signalling relations curated in SPIKE. Organism: Homo sapiens.

Upstream: JARID2 activates (+) the regulation of CCND1 by EHMT1 by physical interaction, acting on EHMT1 [Shirato 2009, PMID 19010785]
Upstream: ATM regulates (effect not stated) EHMT1 by phosphorylation [Matsuoka 2007, PMID 17525332]
Downstream: EHMT1 activates (+) the regulation of H3K9-met by H3K9-unmet by methylation, acting on H3K9-unmet [Wu 2010, PMID 20084102]
Downstream: EHMT1 activates (+) the regulation of H3K27-met by H3K27-unmet by methylation, acting on H3K27-unmet [Wu 2010, PMID 20084102]
Downstream: EHMT1 inhibits (-) H3 by methylation, acting on H3C7 [Shirato 2009, PMID 19010785]
Downstream: EHMT1 activates (+) CCND1 by transcription regulation [Shirato 2009, PMID 19010785]
Interacts with: BCL6 (Y2H) [PMID 17145710]